Compound: 4,4'-Dichlorobenzophenone
KEGG compound C06643
Also called: DBP

Properties:
- Formula: C13H8Cl2O
- Exact mass: 249.9952
- Mol weight: 251.10

Reactions:
- Bis(4'-chlorophenyl)acetate <=> 4,4'-Dichlorobenzophenone (R05479)

Cross-references:
- CAS: 90-98-2
- PubChem: 8869
- NIKKAJI: J39.679F
